ECO1
Saccharomyces cerevisiae, iPTMnet

Note: the organism is that of the substrates

Substrates (acetylation sites) (2):
- MCD1 (kleisin alpha): K210 (UniProt); PMID 11864574
- ECO1 (Eco1p): K223 (UniProt); PMID 11864574
